# sphingosine 1-phosphate
Type: metabolite

Targets:
- GPR12 [GPR12] (agonist, full agonist; pEC50 5.5-7.0; human; PMID 12220620)
- GPR3 [GPR3] (agonist, full agonist; pEC50 7.1-7.7; human; PMID 12220620)
- GPR63 [GPR63] (agonist, full agonist; pEC50 6.1-6.2; human; PMID 12618218)
- GPR6 [Gpr6] (agonist, full agonist; pEC50 7.2-7.7; mouse; PMID 12220620, 14592418)
- P2RY10 [P2RY10] (agonist, selective; pEC50 7.3; human; PMID 18466763)
- S1P1 receptor [S1PR1] (agonist; pEC50 7.1-9.4; human; PMID 11705398, 17114004, 9765227, 11967257, 14732717)
- S1P1 receptor [S1PR1] (agonist; pKd 7.9-9.4; human; PMID 10446161, 17170199)
- S1P1 receptor [S1pr1] (agonist; pEC50 8.9; mouse; PMID 17114004, 14732717)
- S1P1 receptor [S1PR1] (agonist; pEC50 9.5; human; PMID 31805144)
- S1P2 receptor [S1PR2] (agonist; pKd 7.6-7.7; human; PMID 10446161, 9988698)
- S1P2 receptor [S1pr2] (agonist; pEC50 8.7; mouse; PMID 14732717)
- S1P2 receptor [S1PR2] (agonist; pEC50 8.1-8.5; human; PMID 11705398, 17114004)
- S1P3 receptor [S1pr3] (agonist; pEC50 8.6; mouse; PMID 14732717)
- S1P3 receptor [S1PR3] (agonist; pEC50 8.4-9.8; human; PMID 11705398, 17114004, 11967257)
- S1P3 receptor [S1PR3] (agonist; pKd 7.6-9.6; human; PMID 10446161, 9988698, 17170199)
- S1P4 receptor [S1PR4] (agonist; pIC50 6.1-7.0; human; PMID 12270137, 11967257)
- S1P4 receptor [S1pr4] (agonist; pEC50 7.1; mouse; PMID 14732717)
- S1P4 receptor [S1PR4] (agonist; pEC50 7.2-8.1; human; PMID 12270137, 17114004, 14732717)
- S1P5 receptor [S1PR5] (agonist; pEC50 7.4-8.9; human; PMID 11705398, 17114004, 11967257, 14732717)
- S1P5 receptor [S1pr5] (agonist; pEC50 7.8-7.9; mouse; PMID 11705398, 14732717)
- S1P5 receptor [S1pr5] (agonist; pKd 8.7; rat; PMID 10799507)